# mgsR regulon

Organism: Bacillus subtilis subsp. subtilis str. 168
Source: Abasy Atlas

Activated targets (1):
- mgsR (BSU24770), regulatory protein MgsR: weak evidence

Regulator gene: BSU24770, transcriptional regulator of stress
